Trachelanthamidine
KEGG compound C12440

[Properties]
- Formula: C8H15NO
- Exact mass: 141.1154
- Mol weight: 141.21

[Reactions]
- sym-Homospermidine <=> Trachelanthamidine (R06724)
- Trachelanthamidine <=> Retronecine (R06725)

[Pathways]
- Tropane, piperidine and pyridine alkaloid biosynthesis (map00960)
- Biosynthesis of secondary metabolites (map01110)

[Classification]
- Phytochemical compounds > Alkaloids > Alkaloids derived from ornithine > Pyrrolizidine alkaloids

[Cross-references]
- CAS: 526-64-7
- PubChem: 582830
- ChEBI: 32249
- J-GLOBAL: J8.644D
